mitochondrial large ribosomal subunit assembly (Dmel)
Organism: Drosophila melanogaster
Type: Gene Ontology causal activity model

Steps, upstream to downstream:
1. 3'-tRNA processing endoribonuclease activity, enabled by RNaseZ [PMID 29045449]
   occurs in: mitochondrial matrix [PMID 34199774]
   part of: mitochondrial polycistronic RNA processing [PMID 34199774]
   is causally upstream of, positive effect (+) step 3 (Dbp21E2 RNA helicase activity) [PMID 34199774]; step 6 (CG14100 rRNA (guanosine-2'-O-ribose)-methyltransferase activity) [PMID 34199774]; step 2 (CG4553 rRNA binding) [PMID 29045449]
2. rRNA binding, enabled by CG4553 [GO_REF:0000024]
   occurs in: mitochondrial matrix [GO_REF:0000024]
   part of: mitochondrial large ribosomal subunit assembly [GO_REF:0000024]
   is causally upstream of, positive effect (+) step 3 (Dbp21E2 RNA helicase activity) [GO_REF:0000024]
3. RNA helicase activity, enabled by Dbp21E2 [GO_REF:0000024, PMID 11731501]
   input: mt:lrRNA [GO_REF:0000024]
   occurs in: mitochondrial matrix [GO_REF:0000024]
   part of: mitochondrial large ribosomal subunit assembly [GO_REF:0000024]
   is constitutively upstream of step 7 (Mterf4 protein-RNA adaptor activity) [GO_REF:0000024]
4. structural molecule activity, enabled by ND-ACP [GO_REF:0000024]
   occurs in: mitochondrial matrix [GO_REF:0000024]
   part of: mitochondrial large ribosomal subunit assembly [GO_REF:0000024]
   is causally upstream of, positive effect (+) step 5 (CG9166 protein-macromolecule adaptor activity) [GO_REF:0000024]
5. protein-macromolecule adaptor activity, enabled by CG9166 [GO_REF:0000024]
   input: mitochondrial large ribosomal subunit [GO_REF:0000024]
   occurs in: mitochondrial matrix [GO_REF:0000024]
   part of: mitochondrial large ribosomal subunit assembly [GO_REF:0000024]
   is causally upstream of, positive effect (+) step 6 (CG14100 rRNA (guanosine-2'-O-ribose)-methyltransferase activity) [GO_REF:0000024]
6. rRNA (guanosine-2'-O-ribose)-methyltransferase activity, enabled by CG14100 [GO_REF:0000024]
   occurs in: mitochondrial matrix [GO_REF:0000024]
   part of: mitochondrial large ribosomal subunit assembly [GO_REF:0000024]
   is constitutively upstream of step 7 (Mterf4 protein-RNA adaptor activity) [GO_REF:0000024]
7. protein-RNA adaptor activity, enabled by Mterf4 [GO_REF:0000024]
   input: Nsun4 [GO_REF:0000024]; mt:lrRNA [GO_REF:0000024]
   occurs in: mitochondrial matrix [GO_REF:0000111]
   part of: mitochondrial large ribosomal subunit assembly [GO_REF:0000024]
   is constitutively upstream of step 10 (CG10628 rRNA binding) [GO_REF:0000024]; step 8 (Nsun4 mitochondrial ribosomal large subunit rRNA binding) [GO_REF:0000024]
8. mitochondrial ribosomal large subunit rRNA binding, enabled by Nsun4 [GO_REF:0000024]
   occurs in: mitochondrial matrix [GO_REF:0000024, PMID 41188020]
   part of: mitochondrial large ribosomal subunit assembly [GO_REF:0000024]
9. activity of CG3862 [GO_REF:0000015]
   occurs in: mitochondrion [GO_REF:0000024]
   part of: mitochondrial large ribosomal subunit assembly [GO_REF:0000024]
   is causally upstream of, positive effect (+) step 10 (CG10628 rRNA binding) [GO_REF:0000024]
10. rRNA binding, enabled by CG10628 [GO_REF:0000024]
   input: mt:lrRNA [GO_REF:0000024]
   occurs in: mitochondrial matrix [GO_REF:0000024]
   part of: mitochondrial large ribosomal subunit assembly [GO_REF:0000024]
   is constitutively upstream of step 11 (CG17141 rRNA binding) [GO_REF:0000024]
11. rRNA binding, enabled by CG17141 [GO_REF:0000024]
   input: mt:lrRNA [GO_REF:0000024]
   occurs in: mitochondrial matrix [GO_REF:0000024]
   part of: mitochondrial large ribosomal subunit assembly [GO_REF:0000024]
   is constitutively upstream of step 12 (Mrm2 rRNA (uridine-2'-O-ribose)-methyltransferase activity) [GO_REF:0000024]
12. rRNA (uridine-2'-O-ribose)-methyltransferase activity, enabled by Mrm2 [PMID 35177605]
   input: mt:lrRNA [GO_REF:0000024]
   occurs in: mitochondrial matrix [PMID 35177605]
   part of: mitochondrial large ribosomal subunit assembly [PMID 35177605]
   is causally upstream of, positive effect (+) step 13 (mEFTu1 GTPase activity) [GO_REF:0000024]
13. GTPase activity, enabled by mEFTu1 [GO_REF:0000024]
   occurs in: mitochondrial matrix [GO_REF:0000111]
   part of: mitochondrial large ribosomal subunit assembly [GO_REF:0000024]
   is causally upstream of, positive effect (+) step 14 (CG13390 GTPase activity) [GO_REF:0000024]
14. GTPase activity, enabled by CG13390 [GO_REF:0000002]
   occurs in: mitochondrial matrix [GO_REF:0000024]
   part of: mitochondrial large ribosomal subunit assembly [GO_REF:0000024]

Gene products: CG10628, CG13390, CG14100, CG17141, CG3862, CG4553, CG9166, Dbp21E2, Mrm2, Mterf4, ND-ACP, Nsun4, RNaseZ, mEFTu1, mt:lrRNA